Reaction catalysed:
- inulobiose = alpha-D-fructofuranose-beta-D-fructofuranose 2',1:2,3'-dianhydride + H2O
Rhea reactions: inulobiose = alpha-D-fructofuranose-beta-D-fructofuranose 2',1:2,3'-dianhydride + H2O (RHEA:72411)

This is EC 4.2.1.178, difructose-dianhydride-III synthase.
Other names: DFA-IIIase; difructose anhydride III hydrolase
Class: Lyases (EC 4.-.-.-) > Carbon-oxygen lyases (EC 4.2.-.-) > Hydro-lyases (EC 4.2.1.-)
Comments:
- The enzyme participates in an inulin degradation pathway, in which it forms inulobiose from difructose anhydride III.
- A conformational change in the enzyme from the bacterium Pseudarthrobacter chlorophenolicus results in it also catalyzing the activity of EC 4.2.2.18.
